Text mining of the figure suggests these Homo sapiens genes: IFNG, IL33, TSLP, CD1A, TGFB1, HGF
Text mining of the figure suggests these Mus musculus genes: Ifng, Il34, Tslp, Tgfb1, Hgf

Caption: Design of disease network based on mRNA expression analysis and effects of cytokines, chemokines and growth factors described in the literature. Stimulation of remodeling pathway by TSLP
Paper: Design and validation of a disease network of inflammatory processes in the NSG-UC mouse model. Henrika Jodeleit, et al. J Transl Med. 2017;15:265. PMC5745765, F8
Pathway figure: Design of disease network based on mRNA expression analysis and effects of cytokines, chemokines and growth factors described in the literature
